L-proline biosynthesis in Cereibacter sphaeroides (strain ATCC 17029 / ATH 2.4.9) (Rhodobacter sphaeroides)

Class: Amino-acid biosynthesis

Sub-pathway: L-glutamate 5-semialdehyde from L-glutamate
Step 2 of 2: Gamma-glutamyl phosphate reductase, gene proA (Rsph17029_3516), UniProt A3PQJ2, EC 1.2.1.41
  L-glutamate 5-semialdehyde + phosphate + NADP(+) = L-glutamyl 5-phosphate + NADPH + H(+) [RHEA:19541]
  Location: Cytoplasm
  Function: Catalyzes the NADPH-dependent reduction of L-glutamate 5-phosphate into L-glutamate 5-semialdehyde and phosphate. The product spontaneously undergoes cyclization to form 1-pyrroline-5-carboxylate.
  Evidence for the pathway: by sequence model
